Complex: Exosome
Species: Homo sapiens
Database: CORUM
Description: Inherently unstable mammalian mRNAs contain AU-rich elements (AREs) within their 3' untranslated regions. The mammalian exosome is required for rapid 3'-to-5' degradation of ARE-containing RNAs but not for poly(A) shortening. ARE recognition requires certain ARE binding proteins that can interact with the exosome and recruit it to unstable RNAs, thereby promoting their rapid degradation.
Functions: RNA binding; nucleus; cytoplasm; RNA catabolic process
Purification: coimmunoprecipitation
Reference: PMID 11719186

Subunits (10):
- DIS3 (DIS3 exosome endoribonuclease and 3'-5' exoribonuclease): Exosome complex exonuclease RRP44
- EXOSC1 (exosome component 1): Exosome complex component CSL4
- EXOSC2 (exosome component 2): Exosome complex component RRP4
- EXOSC3 (exosome component 3): Exosome complex component RRP40
- EXOSC4 (exosome component 4): Exosome complex component RRP41
- EXOSC5 (exosome component 5): Exosome complex component RRP46
- EXOSC6 (exosome component 6): Exosome complex component MTR3
- EXOSC7 (exosome component 7): Exosome complex component RRP42
- EXOSC8 (exosome component 8): Exosome complex component RRP43
- EXOSC9 (exosome component 9): Exosome complex component RRP45
